Reaction: H2O + NADP+ + Chloroacetaldehyde <-> H+ + NADPH + Chloroacetic acid (SABIO-RK)
MetaNetX Reaction: MNXR131712
Rhea Reaction: 62251

Escherichia coli: aldehyde dehydrogenase (NADP+) (EC 1.2.1.4), aldB (P37685). Source: Isolation and characterization of an aldehyde dehydrogenase encoded by the aldB gene of Escherichia coli (PMID 15659684).
  NADP+ + Chloroacetaldehyde + H2O => Chloroacetic acid + H+ + NADPH; recombinant; pH 7.5, 25 °C; Km(Chloroacetaldehyde) 3.6e-06 M, kcat/Km(Chloroacetaldehyde) 3433 M^-1 s^-1, Vmax 5.5e-05 katal g^-1, concentration(Chloroacetaldehyde) 0.0001 to 0.001 M, concentration(NADP+) 5e-05 to 0.0005 M, concentration(unknown compound) 0.01 to 0.015 mg/ml